L-isoleucine biosynthesis in Stenotrophomonas maltophilia (strain K279a)

Class: Amino-acid biosynthesis

Sub-pathway: L-isoleucine from 2-oxobutanoate
Step 3 of 4: Dihydroxy-acid dehydratase, gene ilvD (Smlt4492), UniProt B2FMH4, EC 4.2.1.9
  (2R)-2,3-dihydroxy-3-methylbutanoate => 3-methyl-2-oxobutanoate + H2O [RHEA:24809]
  (2R,3R)-2,3-dihydroxy-3-methylpentanoate => (S)-3-methyl-2-oxopentanoate + H2O [RHEA:27694]
  Cofactors: [2Fe-2S] cluster, Mg(2+)
  Function: Functions in the biosynthesis of branched-chain amino acids. Catalyzes the dehydration of (2R,3R)-2,3-dihydroxy-3-methylpentanoate (2,3-dihydroxy-3-methylvalerate) into 2-oxo-3-methylpentanoate (2-oxo-3-methylvalerate) and of (2R)-2,3-dihydroxy-3-methylbutanoate (2,3-dihydroxyisovalerate) into 2-oxo-3-methylbutanoate (2-oxoisovalerate), the penultimate precursor to L-isoleucine and L-valine, respectively.
  Evidence for the pathway: by sequence model
